Reaction: 4-Hydroxybenzoate + Geranyl diphosphate <-> Diphosphate + 3-Geranyl-4-hydroxybenzoate (SABIO-RK)

Lithospermum erythrorhizon: 4-hydroxybenzoate geranyltransferase (EC 2.5.1.93), PGT-2 (Q8W404). Source: Geranyl diphosphate:4-hydroxybenzoate geranyltransferase from Lithospermum erythrorhizon. Cloning and characterization of a ket enzyme in shikonin biosynthesis (PMID 11744717).
  4-Hydroxybenzoate + Geranyl diphosphate => Diphosphate + 3-Geranyl-4-hydroxybenzoate; cofactor Mg2+; rate law Michaelis-Menten; recombinant; pH 7.5, 30 °C; concentration(Geranyl diphosphate) 0.002 M, Km(4-Hydroxybenzoate) 5.38e-05 M, concentration(4-Hydroxybenzoate) 0 to 0.001 M, concentration(Mg2+) 0.01 M
  4-Hydroxybenzoate + Geranyl diphosphate => Diphosphate + 3-Geranyl-4-hydroxybenzoate; cofactor Mg2+; rate law Michaelis-Menten; recombinant; pH 7.5, 30 °C; concentration(Mg2+) 0.01 M, concentration(4-Hydroxybenzoate) 0.001 M, concentration(Geranyl diphosphate) 0 to 0.002 M, Km(Geranyl diphosphate) 4.59e-05 M
Lithospermum erythrorhizon: 4-hydroxybenzoate geranyltransferase (EC 2.5.1.93), PGT-1 (Q8W405). Source: Geranyl diphosphate:4-hydroxybenzoate geranyltransferase from Lithospermum erythrorhizon. Cloning and characterization of a ket enzyme in shikonin biosynthesis (PMID 11744717).
  4-Hydroxybenzoate + Geranyl diphosphate => 3-Geranyl-4-hydroxybenzoate + Diphosphate; cofactor Mg2+; rate law Michaelis-Menten; recombinant; pH 7.5, 30 °C; concentration(Mg2+) 0.01 M, concentration(Geranyl diphosphate) 0.002 M, concentration(4-Hydroxybenzoate) 0 to 0.001 M, Km(4-Hydroxybenzoate) 1.03e-05 M
  4-Hydroxybenzoate + Geranyl diphosphate => 3-Geranyl-4-hydroxybenzoate + Diphosphate; cofactor Mg2+; rate law Michaelis-Menten; recombinant; pH 7.5, 30 °C; concentration(Geranyl diphosphate) 0 to 0.002 M, concentration(4-Hydroxybenzoate) 0.001 M, concentration(Mg2+) 0.01 M, Km(Geranyl diphosphate) 5.1e-06 M
Lithospermum erythrorhizon: 4-hydroxybenzoate geranyltransferase (EC 2.5.1.93), PGT-1 (Q8W405). Source: 4-Hydroxybenzoate 3-geranyltransferase from Lithospermum erythrorhizon: purification of a plant membrane-bound prenyltransferase (PMID 9640665).
  Geranyl diphosphate + 4-Hydroxybenzoate => 3-Geranyl-4-hydroxybenzoate + Diphosphate; tissue callus culture; cofactor Mg2+; rate law Michaelis-Menten; 37 °C; Km(4-Hydroxybenzoate) 1.84e-05 ± 2.2e-06 M, concentration(Geranyl diphosphate) 0.0015 M, concentration(4-Hydroxybenzoate) 5e-06 to 0.001 M, concentration(Mg2+) 0.04 M
  Geranyl diphosphate + 4-Hydroxybenzoate => 3-Geranyl-4-hydroxybenzoate + Diphosphate; tissue callus culture; cofactor Mg2+; rate law Michaelis-Menten; 37 °C; concentration(Geranyl diphosphate) 5e-06 to 0.001 M, concentration(Mg2+) 0.04 M, concentration(4-Hydroxybenzoate) 0.0005 M, Km(Geranyl diphosphate) 1.38e-05 ± 9e-07 M